Effect of Testosterone on Cardiovascular Disease and Cardiovascular Risk Factors in Men: A Review of Clinical and Preclinical Data
The Effect of Testosterone on Cardiovascular Disease and Cardiovascular Risk Factors in Men: A Review of Clinical and Preclinical Data. Hargun Kaur, et al. CJC Open. 2021 Oct;3(10):1238-1248. PMC8636244, F2

Biochemical pathway of testosterone: Testosterone, synthesized from cholesterol following luteinizing hormone (LH) stimulation, travels through the bloodstream from Leydig cells to target cells. Testosterone can be converted to dihydrotestosterone (DHT) or 17β-estradiol (E2). Testosterone and DHT bind to the androgen receptor (AR) to regulate androgen-responsive genes. Testosterone can also act via non-genomic pathways. ARE, androgen response element; CR, coregulator; ER, estrogen receptor; H, hydrogen; HSP, heat shock protein; O, oxygen; OH, hydroxide; SHBG, sex-hormone binding globulin; T, testosterone. Created with BioRender.com.

Candidate Mus musculus genes, from OCR of the figure and alias matching: Shbg, oh, Ar, 106821731
